Variant: TPM3 gain of function mutation
KEGG variant 7170v2, Homo sapiens
Type: Gain of function
Gene: TPM3  tropomyosin alpha-3 chain isoform Tpm3.12st

Variations:
mutations; OmimVar: 191030

Networks:
Cytoskeleton in muscle cells (nt06539)

Diseases:
Congenital myopathy (H01810)

References:
Donkervoort S et al. TPM3 deletions cause a hypercontractile congenital muscle stiffness phenotype. Ann Neurol 78:982-994 (2015) doi:10.1002/ana.24535
